PGE2 (prostaglandin E2)
Signalling relations curated in SPIKE. Organism: Homo sapiens.

- Upstream: PTGS2 activates (+) PGE2 [Naor 2007, PMID 17138645]